# accD, acetyl-CoA carboxylase beta subunit (Arabidopsis thaliana)

Lipid-related gene in the LIPID MAPS Proteome Database (LMP009756). Gene ID 844755. UniProt P56765.

Alternate names: acetyl-CoA carboxylase beta subunit
EC Number: 6.4.1.2
Catalytic Activity: ATP + acetyl-CoA + HCO(3)(-) = ADP + phosphate + malonyl-CoA. {ECO:0000255 HAMAP-Rule:MF_01395}.
Cofactor: Name=Zn(2+); Xref=ChEBI:CHEBI:29105; Evidence={ECO:0000255 HAMAP-Rule:MF_01395}; Note=Binds 1 zinc ion per subunit. {ECO:0000255 HAMAP- Rule:MF_01395};
Function: Component of the acetyl coenzyme A carboxylase (ACC) complex. Biotin carboxylase (BC) catalyzes the carboxylation of biotin on its carrier protein (BCCP) and then the CO(2) group is transferred by the transcarboxylase to acetyl-CoA to form malonyl- CoA. {ECO:0000255 HAMAP-Rule:MF_01395}.
Pathway: Lipid metabolism; malonyl-CoA biosynthesis; malonyl-CoA from acetyl-CoA: step 1/1. {ECO:0000255 HAMAP-Rule:MF_01395}.
Similarity: Belongs to the AccD/PCCB family. {ECO:0000255 HAMAP- Rule:MF_01395}.
Subcellular Location: Plastid, chloroplast membrane; Peripheral membrane protein. Plastid, chloroplast stroma.
Subunit: Acetyl-CoA carboxylase is a heterohexamer composed of biotin carboxyl carrier protein, biotin carboxylase and 2 subunits each of ACCase subunit alpha and ACCase plastid-coded subunit beta (accD). {ECO:0000269 PubMed:10759501}.
Tissue Specificity: Accumulates in fatty acids synthesizing tissues such as embryos, expanding leaves, flower buds, flowers, and developing siliques. {ECO:0000269 PubMed:10759501}.
KEGG pathways: Carbon metabolism; Fatty acid biosynthesis; Pyruvate metabolism
GO function: acetyl-CoA carboxylase activity (IEA); ATP binding (IEA); zinc ion binding (IEA)
GO process: fatty acid biosynthetic process (IEA); malonyl-CoA biosynthetic process (IEA)
GO component: acetyl-CoA carboxylase complex (IEA); chloroplast stroma (IEA); membrane (IEA)
Domains: Acetyl-CoA carboxylase carboxyl transferase, beta subunit; Acetyl-coenzyme A carboxyltransferase, N-terminal; Carboxyl transferase; ClpP/crotonase-like domain